Pathway figure: Gender specific differences in the liver proteome of rats exposed to short term and low-concentration hexabromocyclododecane (HBCD) †Electronic supplementary information (ESI) available. See DOI: 10.1039/c6tx00166a
Paper: Gender specific differences in the liver proteome of rats exposed to short term and low-concentration hexabromocyclododecane (HBCD) †Electronic supplementary information (ESI) available. See DOI: 10.1039/c6tx00166a . I. Miller, et al. Toxicol Res (Camb). 2016 Sep 1;5(5):1273-1283. PMC6062380, F4
Possible Homo sapiens genes, matched automatically to the figure's text: DDT, SOD2, GDA, GSTP1, SGTA, GATA2, PPIA, GAPDH, TTPA, PDIA3, ALB, PAH, FABP1, BHMT, SERPINA1, EEF2, RBP1, PON1, PON2, EHD3, GAMT, HP, KNG1, ABHD14B, FAHD2A, FDPS, ARHGDIA, TST, HT

Caption: . Pathway analysis (STRING): networks created from proteins differentially regulated in male and female rats (controls) in ET animals (A) or HT rats (B). Members from pathways related to Glycolysis/Gluconeogenesis (Glyco), Fatty acid metabolism (FA), Drug metabolism or Metabolism of xenobiotics by cytochrome P450 (CYP), Glutathione metabolism (GSH) are boxed. Boxes are displayed in colour. Further details on pathways and gene/protein names are compiled in ESI Table 3. .
